MNXR206900: reaction in the MetaNetX namespace

Reaction: Sm (D18:1/16:1), Sphingomyelin (MNXM1560748) [side 1] = Sm (D18:1/16:1), Sphingomyelin (MNXM1560748) [side 2]
Mass and charge balanced. Transport between compartments.
Compounds:
- Sm (D18:1/16:1), Sphingomyelin (MNXM1560748; vmhM:sphmyln181161_hs), C39H78N2O6P, charge 1, SMILES CCCCCCC=CCCCCCCCC(O)=NC(COP(=O)(O)OCC[N+](C)(C)C)C(O)C=CCCCCCCCCCCCCC

The same reaction in each source database:
- VMH SPHMYLN181161_hs_SECt: Sm (D18:1/16:1), Sphingomyelin [cytosol] => Sm (D18:1/16:1), Sphingomyelin [extracellular]
- VMH SPHMYLN181161_hs_t1: Sm (D18:1/16:1), Sphingomyelin [extracellular] => Sm (D18:1/16:1), Sphingomyelin [cytosol]
